Vps54 mouse PMID:20643756
Organism: Mus musculus
Type: Gene Ontology causal activity model
Gene products: Vps54

Activities:
1. activity of Vps54 [mutant phenotype: PMID 20643756]
   occurs in: cerebral cortex mantle layer [PMID 20643756]
   part of: synaptic transmission, GABAergic [PMID 20643756]